Candidate Homo sapiens genes, from OCR of the figure and alias matching: NOX1, TRAC, EGFR, SRC, SMAD3, SMAD4

Caption: A model for Rac1 involvement in TGF-β1–driven renal fibrosis. Rac1 is rapidly activated in response to TGF-β1 stimulation and likely facilitates the assembly of NOX1 and NOX2 signaling complexes in the renal cellular plasma membrane. NADP(H)-mediated generation of free radicals in response to TGF-β1 induces ATM and p53 phosphorylation as well as EGFR and c-Src activation. The resulting accumulation of p-p53Ser15 and pSMAD3 transcriptional complexes on the promoter of TGF-β1 target genes mediates fibrotic reprogramming and PAI-1–dependent cell cycle arrest. Rac1b and NOX subunit expression is dramatically increased in UUO-driven renal injury. Chemical blockade of Rac attenuated progressive renal fibrosis and Rac1b, NOX, YAP/TAZ, p53, and EGFR activation in the kidney. Therefore, Rac1 is a new non-SMAD control element of the TGF-β1 pathway and a novel therapeutic target against CKD.
Paper: Rac-GTPase promotes fibrotic TGF-β1 signaling and chronic kidney disease via EGFR, p53, and Hippo/YAP/TAZ pathways. Samik Patel, et al. FASEB J. 2019 Sep;33(9):9797-9810. PMC6704447, F11
Pathway figure: Model for Rac1 involvement in TGFB1–driven renal fibrosis
